Organism: Gallus gallus (Chicken)

Member: N-acetylneuraminate lyase, gene NPL, UniProt Q5ZKD4, EC 4.1.3.3
  aceneuramate = aldehydo-N-acetyl-D-mannosamine + pyruvate [RHEA:23296]
  Location: Cytoplasm
  Function: Catalyzes the cleavage of N-acetylneuraminic acid (sialic acid) to form pyruvate and N-acetylmannosamine via a Schiff base intermediate. It prevents sialic acids from being recycled and returning to the cell surface. Involved in the N-glycolylneuraminic acid (Neu5Gc) degradation pathway.
  Evidence for the pathway: by similarity

Pathway: N-acetylneuraminate degradation (amino-sugar metabolism) in Gallus gallus (Chicken).
